Limonene
Homo sapiens, Comparative Toxicogenomics Database, MeSH D000077222

Limonene results in increased expression of mRNA:
- ATF3, CXCL8, GCLM (PMID 27965148)
- CTSD, GREB1, PGR (PMID 31393563)
- CYP1A1, HMOX1 (PMID 20491607)

Limonene results in decreased expression of protein:
- BCL2 (PMID 12921557)
- NPY (PMID 22757684)

Limonene affects the expression of protein:
- IL1A, LIF (PMID 19878710)

Limonene results in increased expression of protein:
- TP53 (PMID 12921557)

Interactions in context:
- [carvone co-treated with Limonene] inhibits the reaction [Tetrachlorodibenzodioxin results in increased activity of AHR protein] (PMID 29191726)
- Fulvestrant inhibits the reaction [Limonene results in increased expression of CTSD mRNA] (PMID 31393563)
- Limonene inhibits the reaction [CYP3A4 protein results in increased hydroxylation of Midazolam] (PMID 18385293)
- Limonene inhibits the reaction [Testosterone results in increased expression of CYP4F8 mRNA] (PMID 31393563)
- Fulvestrant inhibits the reaction [Limonene results in increased expression of GREB1 mRNA] (PMID 31393563)
- Limonene inhibits the reaction [HRAS protein results in increased susceptibility to Methylnitrosourea] (PMID 11802805)
- Fulvestrant inhibits the reaction [Limonene results in increased expression of PGR mRNA] (PMID 31393563)
- Limonene inhibits the reaction [2,3,5,6-tetrafluoro-4-methylbenzyl (Z)-(1RS)-cis-3-(2-chloro-3,3,3-trifluoroprop-1-enyl)-2,2-dimethylcyclopropanecarboxylate results in increased activity of SCN5A protein] (PMID 29306026)
- Limonene inhibits the reaction [Testosterone results in increased expression of SEC14L2 mRNA] (PMID 31393563)

Effects on cell and tissue processes:
- [Limonene affects cellular response to UV-B] which results in increased activation of protein kinase B activity, in HaCaT Cells (PMID 36063024)
- Limonene results in increased apoptotic process, in Stomach, Cell Line, Tumor (PMID 12921557)
- 2-(4-morpholinyl)-8-phenyl-4H-1-benzopyran-4-one inhibits the reaction [Limonene affects cellular response to UV-B], in HaCaT Cells (PMID 36063024)
- 2-(4-morpholinyl)-8-phenyl-4H-1-benzopyran-4-one inhibits the reaction [[Limonene affects cellular response to UV-B] which results in increased positive regulation of transcription by transcription factor localization], in HaCaT Cells (PMID 36063024)
- 2-(4-morpholinyl)-8-phenyl-4H-1-benzopyran-4-one inhibits the reaction [[[Limonene affects cellular response to UV-B] which results in increased positive regulation of transcription by transcription factor localization] which results in increased activity of and affects the localization of NFE2L2 protein], in HaCaT Cells (PMID 36063024)
- Limonene affects cellular response to UV-B, in HaCaT Cells (PMID 36063024)
- [Limonene affects cellular response to UV-B] which results in decreased expression of MMP2 protein, in HaCaT Cells (PMID 36063024)
- [Limonene affects cellular response to UV-B] which results in increased expression of HMOX1 protein, in HaCaT Cells (PMID 36063024)
- [Limonene affects cellular response to UV-B] which results in increased expression of MAPK8 protein modified form, in HaCaT Cells (PMID 36063024)
- [Limonene affects cellular response to UV-B] which results in increased expression of MAPK9 protein modified form, in HaCaT Cells (PMID 36063024)
- [Limonene affects cellular response to UV-B] which results in increased expression of NQO1 protein, in HaCaT Cells (PMID 36063024)
- [Limonene affects cellular response to UV-B] which results in increased expression of OCLN protein, in HaCaT Cells (PMID 36063024)
- [Limonene affects cellular response to UV-B] which results in increased expression of TJP1 protein, in HaCaT Cells (PMID 36063024)
- [Limonene affects cellular response to UV-B] which results in increased positive regulation of transcription by transcription factor localization, in HaCaT Cells (PMID 36063024)
- [[Limonene affects cellular response to UV-B] which results in increased positive regulation of transcription by transcription factor localization] which results in increased activity of and affects the localization of NFE2L2 protein, in HaCaT Cells (PMID 36063024)
- [[Limonene affects cellular response to UV-B] which results in increased positive regulation of transcription by transcription factor localization] which results in increased activity of and affects the localization of TP53 protein, in HaCaT Cells (PMID 36063024)
- Limonene results in decreased cellular response to UV-B, in HaCaT Cells (PMID 36063024)
- [Limonene results in decreased cellular response to UV-B] which results in decreased expression of POMC mRNA, in HaCaT Cells (PMID 36063024)
- [Limonene results in decreased cellular response to UV-B] which results in decreased expression of TP53 protein modified form, in HaCaT Cells (PMID 36063024)
- [Limonene results in decreased cellular response to UV-B] which results in decreased melanocyte-stimulating hormone secretion, in HaCaT Cells (PMID 36063024)
- [Limonene results in decreased cellular response to UV-B] which results in decreased negative regulation of cellular metabolic process, in HaCaT Cells (PMID 36063024)
- [Limonene results in decreased cellular response to UV-B] which results in decreased positive regulation of reactive oxygen species biosynthetic process, in HaCaT Cells (PMID 36063024)
- [Limonene results in decreased cellular response to UV-B] which results in increased expression of CLDN1 protein, in HaCaT Cells (PMID 36063024)
- [Limonene results in decreased cellular response to UV-B] which results in increased expression of GCLC protein, in HaCaT Cells (PMID 36063024)
- Limonene results in increased cellular response to UV-B, in HaCaT Cells (PMID 36063024)
- [Limonene results in increased cellular response to UV-B] which results in increased expression of HMOX1 mRNA, in HaCaT Cells (PMID 36063024)
- [Limonene results in increased cellular response to UV-B] which results in increased expression of MAPK8 protein, in HaCaT Cells (PMID 36063024)
- [Limonene results in increased cellular response to UV-B] which results in increased expression of MAPK9 protein, in HaCaT Cells (PMID 36063024)
- pyrazolanthrone inhibits the reaction [Limonene affects cellular response to UV-B], in HaCaT Cells (PMID 36063024)
- pyrazolanthrone inhibits the reaction [[Limonene affects cellular response to UV-B] which results in increased positive regulation of transcription by transcription factor localization], in HaCaT Cells (PMID 36063024)
- pyrazolanthrone inhibits the reaction [[[Limonene affects cellular response to UV-B] which results in increased positive regulation of transcription by transcription factor localization] which results in increased activity of and affects the localization of NFE2L2 protein], in HaCaT Cells (PMID 36063024)
- Limonene results in increased negative regulation of cell population proliferation, in Keratinocytes, Cell Line (PMID 19878710)
- Limonene inhibits the reaction [[2,3,5,6-tetrafluoro-4-methylbenzyl (Z)-(1RS)-cis-3-(2-chloro-3,3,3-trifluoroprop-1-enyl)-2,2-dimethylcyclopropanecarboxylate results in increased activity of SCN5A protein] which results in increased positive regulation of voltage-gated sodium channel activity], in HEK293 Cells (PMID 29306026)
- Limonene results in increased regulation of blood pressure, in Cardiovascular System (PMID 11287388)
